ZNF37BP (Homo sapiens): relations recorded in Comparative Toxicogenomics Database
This database curates links between chemicals and genes. Its gene-to-gene pairs are inferred by rule, often only because both genes are linked to the same chemical, so the cited papers may not show a direct effect.

ZNF37BP has its expression controlled by NOG [PMID 27188386].
ZNF37BP has its state changed by AQP7 [PMID 11972053, 32406909]; AQP9 [PMID 11972053, 19341753, 32406909]; AS3MT [PMID 28537708, 32406909]; CTSL [PMID 23968587, 32406909]; GSTO1 [PMID 16930657, 32406909]; PNP [PMID 12928150, 19248796, 32406909]; SLCO1B1 [PMID 16479312, 32406909].
ZNF37BP is affected by 2,3,7,8-tetrachlorodibenzodioxine [PMID 21632981]; N,N-diethyl-m-toluamide [PMID 28991164]; Nicotine [PMID 16949557]; aflatoxin B1 [PMID 30157460]; arsenite(3-) [PMID 32406909]; benzo[a]pyrene [PMID 27901495]; butanal [PMID 26079696]; cisplatin [PMID 27594783]; dorsomorphin [PMID 27188386]; doxorubicin [PMID 29803840]; entinostat [PMID 26272509, 27188386]; ethyl methanesulfonate [PMID 23649840]; fipronil [PMID 28991164]; methyl methanesulfonate [PMID 23649840]; methylarsonous acid [PMID 23487506]; methylmercury chloride [PMID 28001369]; methylparaben [PMID 31745603]; pentanal [PMID 26079696]; perfluorooctane-1-sulfonic acid [PMID 27153767]; phenylmercury acetate [PMID 27188386]; quercetin [PMID 21632981]; silicon dioxide [PMID 25351596]; sunitinib [PMID 31533062]; torcetrapib [PMID 23228038]; tris(2-butoxyethyl) phosphate [PMID 29024780].
ZNF37BP is affected by valproic acid [PMID 23179753, 27188386, 28001369]; vorinostat [PMID 27188386].
ZNF37BP is in a complex with G3BP1.